# ycnCB

Organism: Bacillus subtilis 168
Source: DBTBS 4.1

Genes
Genes Synonyms Direction Genome position Function COG ID
ycnC
- 437474..438352 COG1309K
ycnB
- 436036..437454 COG2814G

Operon evidence: Northern blotting (2.4 kb)
Reference: BSORF

Promoters

No Data

Terminator

Terminator sequence Absolute position Position from stop codon Free energy [kcal/mol] Downstream of
AAAAAGAGCCCCGCTATTTAGCGGAGGCTCTTTTTGGTTTTACTT
     >>>>>>>>>>    <<<<<<<<<<<
435999..436023
13..37
-21.2
ycnB
